# progesterone 11alpha-monooxygenase
KEGG ortholog K28735
Symbol: CYP509C12
EC: 1.14.14.197
